acylsucrose biosynthesis (Solanum habrochaites) (part 1 of 2)

Organisms with evidence: Solanum habrochaites, Solanum habrochaites, Solanum habrochaites, Solanum habrochaites, Solanum habrochaites
Source: PlantCyc 17.0

Identifier: PWY18C3-16
Pathway class: Acylsugar biosynthesis
Part of: superpathway of acylsucrose biosynthesis (wild tomato)
Linked pathways: 4-(3-methylbutanoyl)sucrose -> acylsucrose biosynthesis (Solanum pennellii)
Expected taxonomic range: Solanaceae
References: PMID 11607435, 2652002, 21098679, 22563774, 18807203, 21068365, 21518882, 20668059, 23054567, 25862303

Summary:
Assessing more than 80 accessions of the wild tomato Solanum habrochaites revealed a great diversity of the acylation pattern in accumulated acylsucroses in this species as well as a noticeable association between geographic location and acylation [PMID 23054567]. Acylsugars such as acylglucose [PMID 11607435] and acylsucrose metabolites (this pathway) are produced in glandular trichomes of and confined to plants of the Solanaceae family [PMID 2652002]. It has been shown that acylsucrose dominates both in the cultivated tomato Solanum lycopersicum and in the wild species Solanum habrochaites [PMID 21098679]. There are a few types of glandular trichomes, e.g. type I, IV or VI which have been found in the Solanaceae family and associated with the biosynthesis of acylsugars [PMID 21098679] which are produced in those epidermal protuberances and exudate onto leaf or stem surfaces. The biochemistry in these appendices is highly dynamic which has been considered a reason for the observed diversity of specialized metabolites produced in trichomes [PMID 22563774]. The physiological role of acylsugars is still under investigation but already broad-spectrum insecticidal properties for acylsugars have been reported [PMID 18807203] which are based on phytohormone interactions [PMID 21068365], interfering with feeding behavior of pests and even alerting predators of feeding pest larvae to their presence on plants, for instance Nicotiana species [PMID 21518882]. Mutant plants with altered trichomes due to silenced genes were unable to produce trichome specific metabolites and exhibited a significant lower resistance against insect herbivores [PMID 20668059]. Various acylsugars have also been used commercially as safe additives in the food, cosmetics and pharmaceutical industries. The wild tomato species Solanum habrochaites expresses the highest diversity of acylation patterns on the sucrose scaffold but also Solanum pennellii deviates from the acylation pattern observed in cultivated species of tomato (see acylsucrose biosynthesis (Solanum pennellii)). In fact, in Solanum habrochaites the furanose moiety was either not acylated (northern accessions), contained a single short (C4-C5) or long acyl (C10-C12) chain or even accommodated two short acyl chains (southern accessions). The reason for the high variability of acylsucroses in the species is the existence of various ASAT3-like [PMID 25862303] and ASAT4-like [PMID 23054567] sequences which encode for acyltransferases with different substrate specificities in various accession lines of Solanum habrochaites. For the ASAT3 genes two different groups had been identified and labeled with either a 'P' (pyranose ring acylation) or an 'F' (furanose ring acylation) extension. The ASAT3-F and/or P genes of four Solanum habrochaites accessions, i.e. LA1777, LA1731, LA2861 and LA2098 have been cloned and recombinant expressed in E. coli and subjected to biochemical assays. The catalytic activities of the ASAT3 genes generally follow their gene cluster affiliation in the phylogenetic tree but can also exhibit double activities to catalyze two subsequent reactions, e.g. ASAT3 genes from the accessions LA2098 and LA1777 of Solanum habrochaites [PMID 25862303]. The situation is similar for ASAT4-like genes found in Solanum habrochaites accessions LA1777, LA1731 and LA2098. The possession of an ASAT4 gene encoding a functional acetyltransferase divides C-2 bearing acylsugars in southern areas (supercluster 1) from the C-2 lacking acylsugars from accession in northern areas of Peru and Ecuador (supercluster 2). It appears that ASAT4 became non-functional in the northern species which resulted in the production of non-acetylated acylsugars in those Solanum habrochaites accessions [PMID 23054567].

Reaction steps (part 1 of 2):
1. 4-(3-methylbutanoyl)sucrose + 2-methylbutanoyl-CoA => 3-(2-methylbutanoyl)-4-(3-methylbutanoyl)sucrose + coenzyme A (EC 2.3.1; RXN18C3-31)
   enzyme: sucrose 4-isovalerate-3-O-2-methyl-butyryltransferase [Solanum pennellii], encoded by ASAT2; evidence: PMID 16616872, 26715757. Note: Using an genomic approach potential acyltransferases of the BAHD family have been identified in the genome of Solanum lycopsersicum presumed to be able decorating the backbone of sucrose. The orthologous gene to the Solanum lycopersicum ASAT2 encoded acyltransferase in Solanum pennellii, also referred to as ASAT2, has an amino acid identity of 95.1% to ASAT2 from Solanum lycopersicum. However, the acyltransferase ASAT2 from Solanum penellii exhibited only very low catalytic activities with sucrose-4-isovalerate and the various acyl-CoA's such as isovaleryl-CoA, isobutanoyl-CoA, 2-methylbutanoyl-CoA, decanoyl-CoA and lauroyl-CoA to form the respective sucrose-3,4-diisovalerate, sucrose-3-isobutanoyl-4-isovalerate, sucrose-3-decanoyl-4-isovalerate, sucrose-3-lauroyl-4-isovalerate and sucrose-3-(2-methyl)butyryl-4-isovalerate. Transgenic plant experiments crossing ASAT2 mutants, the Solanum pennellii ASAT2 and the ASAT2 gene of Solanum lycopersicum revealed the recessive nature of ASAT2 in Solanum pennellii. Nevertheless, mRNA of ASAT2 accumulates in I/IV-trichomes of Solanum pennellii showing the high expression of the respective ASAT2.
   enzyme: sucrose 4-isovalerate-3-O-2-methyl-butyryltransferase [Solanum lycopersicum], encoded by ASAT2; evidence: PMID 16616872, 26715757. Note: 92 genes presumably encoding for acyltransferases of the BAHD family have been identified in the genome of Solanum lycopsersicum potentially able to decorate the backbone of sucrose. Those specialized acylsucrose metabolites are found in abundance in trichomes of members of the Solanaceae family. Strong candidate genes have been silenced in RNAi transformed Solanum lycopersicum plants. The subsequent metabolic profiling revealed that the ASAT2 encoded protein from Solanum lycopsersicum was able to use monoacylated metabolites produced by the ASAT1 encoded acyltransferase, to utilize various acyl-CoA's for further acylation. The ASAT2 encoded protein was heterologously expressed in E. coli, purified to homogeneity and subjected to biochemical assays to determine catalytic properties and substrate specificities. Using the recombinant ASAT2 acyltransferase of Solanum lycopersicum and sucrose-4-isovalerate as substrate demonstrated the ability of the enzyme to efficiently use short and long chain acyl-CoA's. With the exception of the acyl donor isovaleryl-CoA which only generated negligible amounts of sucrose-3,4-diisovalerate, the ASAT2 encoded acyltransferase readily acylated the 3-position of the pyranose moiety of sucrose-4-isovalerate and formed sucrose-3-isobutanoyl-4-isovalerate with isobutanoyl-CoA, sucrose-3-decanoyl-4-isovalerate with 2-methylbutanoyl-CoA, sucrose-3-lauroyl-4-isovalerate with decanoyl-CoA and sucrose-3-(2-methyl)butyryl-4-isovalerate with lauroyl-CoA. As previously shown for ASAT1, the ASAT2 encoded protein was also inhibited by increasing concentration of the long-chain acyl-CoA lauroyl-CoA. In addition, functional complementation of introgression mutants with the ASAT2 gene restored the metabolic profile of Solanum lycopsersicum and confirmed the function of the ASAT2 encoded protein as 3-O-acyltransferase participating in the biosynthesis of a variety of oligo-acylsucroses. The function of the ASAT2 encoded acyltransferase was also shown in an in vitro experiment where all four acyltransferases (ASAT1-4) are in the mix and act simultaneously on sucrose and various acyl-CoA's producing the main acylsucrose metabolites found in Solanum lycopersicum. The substrate specificity of the ASAT2 enzyme has been shown to be dependent on two amino acid residues in the vicinity of the putative acyl-CoA-binding pocket, i.e. Val/Phe408 which strongly determined whether or not isovaleryl-CoA is used as acyl donor and Leu43 which governed the use of 2-methylbutanoyl-CoA as acyl donor. The mRNA of ASAT2 has been shown by to accumulate in the I/IV-trichomes, the presumed place of production of acylsugars in Solanum lycopersicum. The tip cells of I/IV-trichomes also highly expressed GFP (green fluorescent protein)-β-glucuronidase (GFP-GUS) reporter genes associated with ASAT2 confirming the cellular location of the enzyme.
2. 3-(2-methylbutanoyl)-4-(3-methylbutanoyl)sucrose + 3-methylbutanoyl-CoA => 3-(2-methylbutanoyl)-3',4-di(3-methylbutanoyl)sucrose + coenzyme A (EC 2.3.1; RXN18C3-34)
   enzyme: sucrose 3-(2-methyl)butyryl-4-isovaleroyl-3'-isovaleroyltransferase [Solanum lycopersicum], encoded by ASAT3; evidence: PMID 16616872, 25862303, 26715757. Note: A forward genetic screen of the cultivated Solanum lycopersicum M82 and introgression lines of Solanum lycopersicum M82 and Solanum pennellii LA0716 allowed to identify the acyltransferase (ASAT3) of the BAHD family located on chromosome 11 which is able to decorate the backbone of sucrose at the 3'-position of the furanose moiety. The orthologous gene to the Solanum lycopersicum ASAT3 encoded acyltransferase in Solanum pennellii, also referred to as ASAT3, has an altered activity and is unable to acylate any position of the furanose ring. The gene ASAT3 encoding the 3'-O-acyltransferase was highly expressed in trichomes of type I/IV which was verified by RT-PCR and a green fluorescent protein-β-glucuronidase (GFP-GUS) fusion protein. The molecular function of the ASAT3 encoded protein was demonstrated in various ways. RNAi silenced plants of Solanum lycopersicum with gradually reduced ASAT3 expression and subsequent metabolic profiling revealed a strong reduction of the overall acylsucrose production and acylsucroses lacking the acylation at the furanose 3'-position. The introduction of the ASAT3 gene in introgression lines of Solanum lycopersicum and Solanum pennellii restored both the quantity and diversity of acylsucroses bearing acylgroups at the 3'-position of furanose similar to the metabolic profile found in the cultivated Solanum lycopsersicum M82 species. Finally, recombinant proteins generated by expressing ASAT3 in E. coli showed the capability to acylate diacylsucroses at the 3'-position of furanose with isovaleryl-CoA forming sucrose-3-decanoyl-4-isoveleroyl-3'-isovalerate from sucrose-3-decanoyl-4-isovalerate, sucrose-3-isobutanoyl-4-isovaleroyl-3'-isovalerate from sucrose-3-isobutanoyl-4-isovalerate, sucrose-3-lauroyl-4-isovaleroyl-3'-isovalerate from sucrose-3-lauroyl-4-isovalerate and sucrose-3-(2-methyl)butyryl-4-isovaleroyl-3'-isovalerate from sucrose-3-(2-methyl)butyryl-4-isovalerate. Investigation of products obtained with Solanum lycopersicum ASAT3, various acyl-CoA's and sucrose-3-lauroyl-4-isovalerate also showed that sucrose 3-lauroyl-4-isovaleroyl-3'-acetate, sucrose 3-lauroyl-4-isovaleroyl-3'-isobutyrate and sucrose 3-lauroyl-4-isovaleroyl-3'-(2-methyl)butyrate were formed. However, the collision-induced dissociation mass spectrometry used for product identification does not provide information about where acyl groups specifically bind on the sucrose frame and remains to be verified. In addition, in vitro experiments with all four acyltransferases (ASAT1-4) in the assay showed that the respective enzymes act in a determined order on sucrose when fed with various acyl-CoA's and produce the main acylsucrose metabolites found in Solanum lycopersicum M82.
   enzyme: sucrose 3-(2-methyl)butyryl-4-isovaleroyl-3'-isovaleroyltransferase, encoded by ASAT3-P; evidence: PMID 25862303. Note: A number of ASAT3-like genes have been identified in the genome of Solanum habrochaites in various accessions indicating that the encoded acyltransferases are responsible for the diversity of acylsucroses with a broad scope of acylation pattern in the furanose moiety of the sucrose backbone [PMID 23054567, 25862303]. The accession 1777 of Solanum habrochaites expressed two ASAT3 genes, one which fell in a gene cluster of a phylogenetic tree characterized by primarily pyranose (P) acylation, i.e. ASAT3-P and one (ASAT3-F) which was able to decorate the furanose (F) moiety in the diverse acylsucroses found in this species. The molecular function of the ASAT3-P gene encoding protein was investigated in in vitro assays with recombinant enzyme purified from the heterologous host E. coli. It could be shown that ASAT3-P was able to acylate the 2-position of the pyranose ring of sucrose-4-isovalerate using isovaleryl-CoA as acyl donor forming sucrose-2,4-diisovalerate in the process. Furthermore, it appears that the ASAT3-P enzyme of the accession 1777 expresses probably an double activity by subsequent acylation of sucrose-3-(2-methyl)butyryl-4-isovalerate with isovaleryl-CoA generating sucrose-3-(2-methyl)butyryl-4-isovaleroyl-3'-isovalerate and, using the same acyl donor, to form sucrose-3-(2-methyl)butyryl-4-isovaleroyl-1'-isovaleroyl-3'-isovalerate from sucrose-3-(2-methyl)butyryl-4-isovaleroyl-3'-isovalerate.
   enzyme: sucrose 3-(2-methyl)butyryl-4-isovaleroyl-3'-isovaleroyltransferase, encoded by ASAT3-P; evidence: PMID 25862303. Note: A number of ASAT3-like genes have been identified in the genome of Solanum habrochaites in various accessions assumed to be responsible for giving rise to a multitude of acylsucroses with diverse acylation of the furanose moiety of the sucrose backbone [PMID 23054567, 25862303]. The accession 2098 of Solanum habrochaites expressed a ASAT3 gene which fell in a gene cluster of a phylogenetic tree characterized by primarily pyranose (P) acylation, but was also able to decorate the furanose (F) moiety in the diverse acylsucroses found in this species. The molecular function of the ASAT3-P gene encoding protein was investigated in vitro with recombinant enzyme purified from the heterologous host E. coli. It could be shown that ASAT3-P was able to acylate the 2-position of the pyranose ring of sucrose-4-isovalerate using isovaleryl-CoA as acyl donor forming sucrose-2,4-diisovalerate in the process. Furthermore, it appears that the ASAT3-P enzyme expresses probably an double activity by subsequent acylation of sucrose-3-(2-methyl)butyryl-4-isovalerate with isovaleryl-CoA generating sucrose-3-(2-methyl)butyryl-4-isovaleroyl-3'-isovalerate and, using the same acyl donor, to form sucrose-3-(2-methyl)butyryl-4-isovaleroyl-1'-isovaleroyl-3'-isovalerate from sucrose-3-(2-methyl)butyryl-4-isovaleroyl-3'-isovalerate.
   enzyme: sucrose 3-(2-methyl)butyryl-4-isovaleroyl-3'-isovaleroyltransferase, encoded by ASAT3-F; evidence: PMID 25862303. Note: The genome of Solanum habrochaites contains multiple ASAT3-like proteins in various accessions of this species which is assumed to be responsible for giving rise to the observed diversity of acylsucroses with respect to the acyl decoration of furanose [PMID 23054567, 25862303]. The accession 2861 of Solanum habrochaites expressed two ASAT3 genes, one which fell in a gene cluster of a phylogenetic tree characterized by primarily pyranose (P) acylation, i.e. ASAT3-P and one (ASAT3-F) which was able to decorate the furanose (F) moiety in the diverse acylsucroses found in this species. The molecular function of the ASAT3-F gene encoding protein from the Solanum habrochaites 2861 accession was investigated in vitro with recombinant enzyme purified from the heterologous host E. coli. It could be shown that ASAT3-F was able to acylate the furanose 3'-position of sucrose-3-(2-methyl)butyryl-4-isovalerate using isovaleryl-CoA as acyl donor forming sucrose-3-(2-methyl)butyryl-4-isovaleroyl-3'-isovalerate in the process.
   enzyme: sucrose 3-(2-methyl)butyryl-4-isovaleroyl-3'-isovaleroyltransferase, encoded by ASAT3-F; evidence: PMID 25862303. Note: A number of ASAT3-like genes have been identified in the genome of Solanum habrochaites in various accessions indicating that the encoded acyltransferases are responsible for the diversity of acylsucroses with a broad scope of acylation pattern in the furanose moiety of the sucrose backbone [PMID 23054567, 25862303]. The accession 1777 of Solanum habrochaites expressed two ASAT3 genes, one which fell in a gene cluster of a phylogenetic tree characterized by primarily pyranose (P) acylation, i.e. ASAT3-P and one (ASAT3-F) which was able to decorate the furanose (F) moiety in the diverse acylsucroses found in this species. The molecular function of the ASAT3-F gene encoding protein was investigated in in vitro assays with recombinant enzyme purified from the heterologous host E. coli. It could be shown that ASAT3-F was able to acylate the furanose 3'-position of sucrose-3-(2-methyl)butyryl-4-isovalerate using isovaleryl-CoA as acyl donor forming sucrose-3-(2-methyl)butyryl-4-isovaleroyl-3'-isovalerate in the process. Furthermore, the ASAT3-F encoded protein of the accession 1777 also utilized lauroyl-CoA as acyl donor and fenerated sucrose-3-(2-methyl)butyryl-4-isovaleroyl-3'-laurate from sucrose-3-(2-methyl)butyryl-4-isovalerate. The ASAT3-F encoded protein from Solanum habrochaites accession 1777 was substrate inhibited by lauroyl-CoA (Ki = 5.5 uM) whereas isovaleryl-CoA did not inhibit the respective acylation reaction.
   enzyme: sucrose 3-(2-methyl)butyryl-4-isovaleroyl-3'-isovaleroyltransferase, encoded by ASAT3-F; inhibited by 3-methylbutanoyl-CoA; evidence: PMID 25862303. Note: The genome of Solanum habrochaites has been shown to contain a number of ASAT3-like proteins in various accessions of this species which most likely contributes to the observed diversity of acylsucroses, which is especially manifested in the acyl decoration of furanose moiety of the sucrose scaffold [PMID 23054567, 25862303]. The accession 1731 of Solanum habrochaites expressed two ASAT3 genes, one which fell in a gene cluster of a phylogenetic tree characterized by primarily pyranose (P) acylation, i.e. ASAT3-P and one (ASAT3-F) which was responsible for acylating the furanose (F) moiety in the diverse acylsucroses found in this species. The molecular function of the ASAT3-F gene encoding protein from the Solanum habrochaites 1731 accession was characterized in in vitro assays. The ASAT3-F gene was expressed in E. coli, purified and subjected to biochemical assays to determine substrate specificity. It could be shown that ASAT3-F was able to both acylate the furanose 3'-position of the pyranose ring of sucrose-3-(2-methyl)butyryl-4-isovalerate with either isovaleryl-CoA as acyl donor forming sucrose-3-(2-methyl)butyryl-4-isovaleroyl-3'-isovalerate, or lauroyl-CoA generating sucrose-3-(2-methyl)butyryl-4-isovaleroyl-3'-laurate in the process. The ASAT3-F encoded protein from Solanum habrochaites accession 1731 was substrate inhibited by both lauroyl-CoA (Ki = 5.2 uM) and isovaleryl-CoA (Ki = 250 uM).
3. 3-(2-methylbutanoyl)-3',4-di(3-methylbutanoyl)sucrose + 3-methylbutanoyl-CoA => 3-(2-methylbutanoyl)-3',4,6'-tri(3-methylbutanoyl)sucrose + coenzyme A (EC 2.3.1; RXN18C3-46)
   enzyme: sucrose 3-(2-methyl)butyryl-4-isovaleroyl-3'-isovaleroyl-6'-isovaleroyltransferase, encoded by ASAT3-P; evidence: PMID 25862303. Note: A number of ASAT3-like genes have been identified in the genome of Solanum habrochaites in various accessions indicating that the encoded acyltransferases are responsible for the diversity of acylsucroses with a broad scope of acylation pattern in the furanose moiety of the sucrose backbone [PMID 23054567, 25862303]. The accession 1777 of Solanum habrochaites expressed two ASAT3 genes, one which fell in a gene cluster of a phylogenetic tree characterized by primarily pyranose (P) acylation, i.e. ASAT3-P and one (ASAT3-F) which was able to decorate the furanose (F) moiety in the diverse acylsucroses found in this species. The molecular function of the ASAT3-P gene encoding protein was investigated in in vitro assays with recombinant enzyme purified from the heterologous host E. coli. It could be shown that ASAT3-P was able to acylate the 2-position of the pyranose ring of sucrose-4-isovalerate using isovaleryl-CoA as acyl donor forming sucrose-2,4-diisovalerate in the process. Furthermore, it appears that the ASAT3-P enzyme of the accession 1777 expresses probably an double activity by subsequent acylation of sucrose-3-(2-methyl)butyryl-4-isovalerate with isovaleryl-CoA generating sucrose-3-(2-methyl)butyryl-4-isovaleroyl-3'-isovalerate and, using the same acyl donor, to form sucrose-3-(2-methyl)butyryl-4-isovaleroyl-1'-isovaleroyl-3'-isovalerate from sucrose-3-(2-methyl)butyryl-4-isovaleroyl-3'-isovalerate.
   enzyme: sucrose 3-(2-methyl)butyryl-4-isovaleroyl-3'-isovaleroyl-6'-isovaleroyltransferase, encoded by ASAT3-P; evidence: PMID 25862303. Note: A number of ASAT3-like genes have been identified in the genome of Solanum habrochaites in various accessions assumed to be responsible for giving rise to a multitude of acylsucroses with diverse acylation of the furanose moiety of the sucrose backbone [PMID 23054567, 25862303]. The accession 2098 of Solanum habrochaites expressed a ASAT3 gene which fell in a gene cluster of a phylogenetic tree characterized by primarily pyranose (P) acylation, but was also able to decorate the furanose (F) moiety in the diverse acylsucroses found in this species. The molecular function of the ASAT3-P gene encoding protein was investigated in vitro with recombinant enzyme purified from the heterologous host E. coli. It could be shown that ASAT3-P was able to acylate the 2-position of the pyranose ring of sucrose-4-isovalerate using isovaleryl-CoA as acyl donor forming sucrose-2,4-diisovalerate in the process. Furthermore, it appears that the ASAT3-P enzyme expresses probably an double activity by subsequent acylation of sucrose-3-(2-methyl)butyryl-4-isovalerate with isovaleryl-CoA generating sucrose-3-(2-methyl)butyryl-4-isovaleroyl-3'-isovalerate and, using the same acyl donor, to form sucrose-3-(2-methyl)butyryl-4-isovaleroyl-1'-isovaleroyl-3'-isovalerate from sucrose-3-(2-methyl)butyryl-4-isovaleroyl-3'-isovalerate.
